Reaction: 17alpha-hydroxyprogesterone,NADPH---hemoprotein reductase:oxygen oxidoreductase (17alpha-hydroxylating, acetate-releasing)
KEGG reaction R08518

Equation:
17alpha-Hydroxyprogesterone + [Reduced NADPH---hemoprotein reductase] + Oxygen <=> Androstenedione + Acetate + [Oxidized NADPH---hemoprotein reductase] + H2O

Compounds:
  H2O (C00001, H2O)
  Oxygen (C00007, O2)
  Acetate (C00033, C2H4O2)
  Androstenedione (C00280, C19H26O2)
  17alpha-Hydroxyprogesterone (C01176, C21H30O3)
  [Reduced NADPH---hemoprotein reductase] (C03024)
  [Oxidized NADPH---hemoprotein reductase] (C03161)

Substrate-product pairs:
  Androstenedione / 17alpha-Hydroxyprogesterone (RC00607)
  Acetate / 17alpha-Hydroxyprogesterone (RC00923)

Pathways:
  Steroid hormone biosynthesis (map00140)
  Metabolic pathways (map01100)

Enzymes:
  4.1.2.31 Deleted entry (EC 1.14.14.32)

Orthologs:
  steroid 17alpha-monooxygenase / 17alpha-hydroxyprogesterone deacetylase (CYP17A, K00512): human CYP17A1

Comment:
  17alpha-hydroxylase/17,20-lyase

References:
  Nakajin S and Hall PF. Microsomal cytochrome P-450 from neonatal pig testis. Purification and properties of A C21 steroid side-chain cleavage system (17 alpha-hydroxylase-C17,20 lyase). J Biol Chem 256:3871-6 (1981) PMID:6971291
  Gilep AA et al. Molecular cloning and heterologous expression in E. coli of cytochrome P45017alpha. Comparison of structural and functional properties of substrate-specific cytochromes P450 from different species. Biochemistry (Mosc) 68:86-98 (2003) PMID:12693981
